[ribosomal protein uS12] (aspartate89-C3)-methylthiotransferase
EC 2.8.4.4
Class: Transferases > Transferring sulfur-containing groups > Transferring alkylthio groups
Systematic name: [ribosomal protein uS12]-L-aspartate89:sulfur-(sulfur carrier),S-adenosyl-L-methionine C3-(methylsulfanyl)transferase
Also called: RimO; [ribosomal protein S12]-Asp89:sulfur-(sulfur carrier),S-adenosyl-L-methionine C3-methylthiotransferase; [ribosomal protein S12]-L-aspartate89:sulfur-(sulfur carrier),S-adenosyl-L-methionine C3-methylthiotransferase

[Reaction]
L-aspartate89-[ribosomal protein uS12] + sulfur-(sulfur carrier) + 2 S-adenosyl-L-methionine + reduced acceptor = 3-(methylsulfanyl)-L-aspartate89-[ribosomal protein uS12] + S-adenosyl-L-homocysteine + (sulfur carrier) + L-methionine + 5'-deoxyadenosine + oxidized acceptor (overall reaction)
(1a) S-adenosyl-L-methionine + L-aspartate89-[ribosomal protein uS12] + sulfur-(sulfur carrier) = S-adenosyl-L-homocysteine + L-aspartate89-[ribosomal protein uS12]-methanethiol + (sulfur carrier)
(1b) L-aspartate89-[ribosomal protein uS12]-methanethiol + S-adenosyl-L-methionine + reduced acceptor = 3-(methylsulfanyl)-L-aspartate89-[ribosomal protein uS12] + L-methionine + 5'-deoxyadenosine + oxidized acceptor

[Reactions in KEGG]
[Ribosomal protein uS12]-L-aspartate + Sulfur donor + 2 S-Adenosyl-L-methionine + Reduced acceptor <=> [Ribosomal protein uS12]-3-methylthioaspartate + S-Adenosyl-L-homocysteine + L-Methionine + 5'-Deoxyadenosine + Acceptor (R10652)
[Ribosomal protein S12]-3-thioaspartate + S-Adenosyl-L-methionine <=> [Ribosomal protein S12]-3-methylthioaspartate + S-Adenosyl-L-homocysteine (R10654)

[Substrates]
L-aspartate89-[ribosomal protein uS12]; sulfur-(sulfur carrier); S-adenosyl-L-methionine; reduced acceptor; L-aspartate89-[ribosomal protein uS12]-methanethiol

[Products]
3-(methylsulfanyl)-L-aspartate89-[ribosomal protein uS12]; S-adenosyl-L-homocysteine; (sulfur carrier); L-methionine; 5'-deoxyadenosine; oxidized acceptor; L-aspartate89-[ribosomal protein uS12]-methanethiol

[Comment]
This bacterial enzyme binds two [4Fe-4S] clusters [2,3]. A bridge of five sulfur atoms is formed between the free Fe atoms of the two [4Fe-4S] clusters [6]. In the first reaction the enzyme transfers a methyl group from AdoMet to the external sulfur ion of the sulfur bridge. In the second reaction the enzyme catalyses the reductive fragmentation of a second molecule of AdoMet, yielding a 5'-deoxyadenosine radical, which then attacks the methylated sulfur atom of the polysulfide bridge, resulting in the transfer of a methylsulfanyl group to aspartate89 [5,6]. The enzyme is a member of the superfamily of S-adenosyl-L-methionine-dependent radical (radical AdoMet) enzymes.

[Orthologs]
ribosomal protein S12 methylthiotransferase (rimO, K14441): E. coli rimO

[History]
EC 2.8.4.4 created 2014, modified 2014, modified 2023

[References]
Anton BP et al. RimO, a MiaB-like enzyme, methylthiolates the universally conserved Asp88 residue of ribosomal protein S12 in Escherichia coli. Proc Natl Acad Sci U S A 105:1826-31 (2008) PMID:18252828
Lee KH et al. Characterization of RimO, a new member of the methylthiotransferase subclass of the radical SAM superfamily. Biochemistry 48:10162-74 (2009) PMID:19736993
Arragain S et al. Post-translational modification of ribosomal proteins: structural and functional  characterization of RimO from Thermotoga maritima, a radical S-adenosylmethionine methylthiotransferase. J Biol Chem 285:5792-801 (2010) PMID:20007320
Strader MB et al. A proteomic and transcriptomic approach reveals new insight into beta-methylthiolation of Escherichia coli ribosomal protein S12. Mol Cell Proteomics 10:M110.005199 (2011) PMID:21169565
Landgraf BJ et al. Identification of an intermediate methyl carrier in the radical S-adenosylmethionine methylthiotransferases RimO and MiaB. J Am Chem Soc 135:15404-16 (2013) PMID:23991893
Forouhar F et al. Two Fe-S clusters catalyze sulfur insertion by radical-SAM methylthiotransferases. Nat Chem Biol 9:333-8 (2013) PMID:23542644
